Target: PPP2R1A
Organism: Homo sapiens
Identifier: P30153
Protein name: Serine/threonine-protein phosphatase 2A 65 kDa regulatory subunit A alpha isoform

Regulation collected from pathway and interaction resources:
1. AKT1 (RAC-alpha serine/threonine-protein kinase) acts on PPP2R1A [HINT, IntAct, PhosphoPoint, SPIKE; PMID 16044149, 22569334, 35512704]
2. MAP3K3 (Mitogen-activated protein kinase kinase kinase 3) acts on PPP2R1A [PhosphoPoint, SPIKE; PMID 14743216, 17145710]
3. TGFBR2 (TGF-beta receptor type-2) activates PPP2R1A [NetPath, Wang; PMID 11124802]
4. Signalling regulators without a cited paper, each activates PPP2R1A: BTK, EGF, EGFR, MAPK8, PAK1, PRKAA1, RPS6KA3 [Wang]; LATS1 [PhosphoNetworks, Wang]
5. AR (Androgen receptor) regulates transcription of PPP2R1A [HTRIdb; PMID 20610535]
6. YY1 (Transcriptional repressor protein YY1) represses transcription of PPP2R1A [HOCOMOCO, JASPAR, ORegAnno, DoRothEA confidence A; PMID 22951020]
7. Binding partners, no direction known: ARIH2 [HPRD, SPIKE; PMID 16169070]; CCNG1 [HINT, SPIKE; PMID 17245430, 28330616]; CDK1 [HPRD, Wang; PMID 17540176]; CEP43 [HINT, Wang; PMID 26496610, 28330616, 33961781]; CFTR [HINT, IntAct, Lit-BM-17, SPIKE; PMID 15936019, 17110338, 26618866, 29924966, 17145710]; CSDC2 [HuRI, IntAct; PMID 31515488, 32296183]; DYNLL1 [HINT, Wang; PMID 26496610, 35271311]; NDUFAF1 [HINT, InnateDB; PMID 28330616, 33961781, 17344420]; PLAAT3 [HPRD, IntAct, Lit-BM-17; PMID 17374643]; PPP2R1A [HINT, NetPath; PMID 17529992, 18922469, 23752926, 29273778, 32589942, 9989501, 11124802]; PPP2R1B [HINT, IntAct, Wang; PMID 18782753, 26496610, 33961781]; PPP2R2A [HINT, HPRD, IntAct, SPIKE, Wang; PMID 12370081, 17245430, 17540176, 17632056, 18782753, 18922469, 19156129, 19915589, 20711181, 26496610, 28330616, 32950569, 33961781, 38123684]; PPP2R2B [HINT, IntAct; PMID 17274953, 19156129, 21075311, 26496610, 33961781]; PPP2R3A [HINT, MPPI, SPIKE; PMID 10629059, 17055435, 26496610, 28330616, 33961781, 16713569]; PPP2R3B [HINT, HPRD, MPPI, SPIKE; PMID 10629059, 12370081, 18782753, 23752926, 26496610, 28330616, 33961781, 16189514]; PPP2R5A [HINT, HPRD, IntAct, SPIKE, Wang; PMID 11856313, 12370081, 17245430, 18782753, 26496610, 28330616, 32315618, 33961781, 7592815]; PPP2R5B [HINT, HuRI, IntAct, Wang; PMID 18782753, 33961781, 32296183]; PPP2R5C [HINT, IntAct, Lit-BM-17, SPIKE, Wang; PMID 17174897, 17245430, 18782753, 19915589, 21460856, 28330616, 33961781, 35924897, 8617797, 15380617, 19156129, 23443559, 26496610, 27173435]; PPP2R5D [HINT, HuRI, IntAct, Lit-BM-17, Wang; PMID 18782753, 23555304, 26496610, 28330616, 33961781, 38150499, 32296183, 19156129, 19293187, 23443559, 27173435]; PPP2R5E [HINT, IntAct, Lit-BM-17, Wang; PMID 18782753, 19156129, 23555304, 26496610, 28330616, 33961781, 23443559, 27173435]; PPP4C [HINT, HPRD, IntAct, SPIKE; PMID 17353931, 18715871, 19156129, 27880917, 28330616, 33961781, 17145710]; SGO2 [HINT, HPRD; PMID 26496610, 33961781, 16541025]; SMAD2 [HPRD, SPIKE; PMID 15231748]; SMAD3 [HPRD, SPIKE; PMID 15231748, 16189514]; STK24 [HINT, IntAct, SPIKE; PMID 17353931, 18782753, 32707033, 17145710]; STRN [HINT, HPRD, HuRI, IntAct; PMID 17540176, 18782753, 26496610, 28330616, 33961781]; STRN3 [HINT, HPRD, HuRI, IntAct; PMID 17540176, 18782753, 26496610, 28330616, 32589942, 33633399, 33961781, 35271311, 32296183]; TP53 [BioGRID, IntAct, Lit-BM-17, SPIKE; PMID 12665691, 17245430, 25241761]; ZFYVE9 [HPRD, SPIKE; PMID 15231748, 16189514]

Intercellular roles and location: intracellular, plasma membrane
NetPath pathways: Fibroblast growth factor-1 (FGF1); Transforming growth factor beta (TGF-beta) receptor